Data on one enzyme class from the literature (BRENDA)
Reaction: 3,6-anhydro-alpha-L-galactopyranose + NAD(P)+ + H2O = 3,6-anhydro-L-galactonate + NAD(P)H + H+
Reaction and mechanism in Vibrio variabilis: 3,6-anhydro-alpha-L-galactopyranose + NAD(P)+ + H2O = 3,6-anhydro-L-galactonate + NAD(P)H + H+ (catalytic mechanism, detailed overview. The catalytic process of VvAHGD involves both the two catalytic residues, Cys282 and Glu248, which not only undergo conformational changes but also function as gatekeepers between the cofactor channel and the substrate channel. The conformational changes of Cys282 and Glu248 lead to the connection and interruption of the cofactor channel and the substrate channel, which promotes the productive binding of NADPþ/L-AHG and the efficient release of NADPH and L-AHGA during the catalysis and therefore leads to the high catalytic activity of VvAHGD) [Wang 2020]
Natural substrates and products in Vibrio variabilis: 3,6-anhydro-alpha-L-galactopyranose + NAD+ + H2O -> 3,6-anhydro-L-galactonate + NADH + H+ [Wang 2020]; 3,6-anhydro-alpha-L-galactopyranose + NADP+ + H2O -> 3,6-anhydro-L-galactonate + NADPH + H+ [Wang 2020]
Substrates and products in Vibrio variabilis: 3,6-anhydro-alpha-L-galactopyranose + NADP+ + H2O -> 3,6-anhydro-L-galactonate + NADPH + H+ (L-AHG is the preferred substrate, and NADP+ is the preferred cofactor) [Wang 2020]; enzyme VvAHGD shows high activity toward 3,6-anhydro-L-galactose (L-AHG). VvAHGD hardly oxidizes lactaldehyde, D-AHG, galactose, or glucose, no or poor activity. Substrate specificity and substrate binding mode in VvAHGD, overview. VvAHGD oxidizes L-AHG using both NADP+ and NAD+ as the cofactor [Wang 2020]; the enzyme hardly oxidizes lactaldehyde, 3,6-anhydro-alpha-D-galactopyranose, D-galactose, or D-glucose [Wang 2020]
Cofactors in Vibrio variabilis: VvAHGD oxidizes L-AHG using both NADP+ and NAD+ as the cofactor, but VvAHGD prefers NADP+ showing an activity 3.6fold higher compared to NAD+ [Wang 2020]; NAD+ [Wang 2020]; NAD+ (the enzyme prefers NADP+, showing an activity 3.6fold higher than that with NAD+) [Wang 2020]; NADP+ (NADP+-binding mode in enzyme VvAHGD, overview. One molecule of NADP+ is bound in the active site of each monomer, occupying the cofactor channel. The substrate channel is on the opposite side of the cofactor channel. The catalytic residues Cys282 and Glu248 are located at the junction of these two channels. These two channels are disconnected in the apo structure of VvAHGD, but connected in the structure of the VvAHGD-NADP complex. The cofactor channel has a wide opening on the protein surface, which is mostly positively charged to hold the adenosine monophosphate (AMP) moiety and the diphosphate group of NADP+. The internal part of this channel is negatively charged to accommodate the nicotinamide riboside moiety of NADP+. In the complex, the cofactor NADP+ adopts an extended conformation, which is typical for oxidized NADP+. The VvAHGD-NADP complex, NADP+ is stabilized mainly by hydrogen bond interactions) [Wang 2020]; NADP+ (the enzyme prefers NADP+, showing an activity 3.6fold higher than that with NAD+) [Wang 2020]
Metals and ions in Vibrio variabilis: NaCl (the intracellular VvAHGD shows weak salt tolerance) [Wang 2020]
Inhibitors (-) in Vibrio variabilis: NaCl (about 50% residual activity at 0.5 M, complete inhibition at 2 M) [Wang 2020]
KM in Vibrio variabilis: 0.33 mM for NADP+ (wild type enzyme, at pH 7.0 and 40°C) [Wang 2020]; 0.33 mM for NADP+ (pH 7.0, 40°C, recombinant wild-type enzyme) [Wang 2020]; 0.38 mM for NADP+ (mutant enzyme S233A, at pH 7.0 and 40°C) [Wang 2020]; 0.38 mM for NADP+ (pH 7.0, 40°C, recombinant mutant S233A) [Wang 2020]; 0.41 mM for NADP+ (mutant enzyme L249A, at pH 7.0 and 40°C) [Wang 2020]; 0.41 mM for NADP+ (pH 7.0, 40°C, recombinant mutant L249A) [Wang 2020]; 0.58 mM for NADP+ (mutant enzyme S227A, at pH 7.0 and 40°C) [Wang 2020]; 0.58 mM for NADP+ (pH 7.0, 40°C, recombinant mutant S227A) [Wang 2020]; 1.11 mM for 3,6-anhydro-alpha-L-galactopyranose (mutant enzyme L249A, at pH 7.0 and 40°C) [Wang 2020]; 1.11 mM for NADP+ (mutant enzyme S176A, at pH 7.0 and 40°C) [Wang 2020]; 1.11 mM for 3,6-anhydro-alpha-L-galactopyranose (pH 7.0, 40°C, recombinant mutant L249A) [Wang 2020]; 1.11 mM for NADP+ (pH 7.0, 40°C, recombinant mutant S176A) [Wang 2020]; 1.2 mM for 3,6-anhydro-alpha-L-galactopyranose (wild type enzyme, at pH 7.0 and 40°C) [Wang 2020]; 1.2 mM for 3,6-anhydro-alpha-L-galactopyranose (pH 7.0, 40°C, recombinant wild-type enzyme) [Wang 2020]; 1.26 mM for 3,6-anhydro-alpha-L-galactopyranose (mutant enzyme S227A, at pH 7.0 and 40°C) [Wang 2020]; 1.26 mM for 3,6-anhydro-alpha-L-galactopyranose (pH 7.0, 40°C, recombinant mutant S227A) [Wang 2020]; 1.35 mM for 3,6-anhydro-alpha-L-galactopyranose (mutant enzyme S233A, at pH 7.0 and 40°C) [Wang 2020]; 1.35 mM for 3,6-anhydro-alpha-L-galactopyranose (pH 7.0, 40°C, recombinant mutant S233A) [Wang 2020]; 1.45 mM for 3,6-anhydro-alpha-L-galactopyranose (mutant enzyme S176A, at pH 7.0 and 40°C) [Wang 2020]; 1.45 mM for 3,6-anhydro-alpha-L-galactopyranose (pH 7.0, 40°C, recombinant mutant S176A) [Wang 2020]
kcat in Vibrio variabilis: 10.67 s-1 for 3,6-anhydro-alpha-L-galactopyranose (mutant enzyme S176A, at pH 7.0 and 40°C) [Wang 2020]; 10.67 s-1 for 3,6-anhydro-alpha-L-galactopyranose (pH 7.0, 40°C, recombinant mutant S176A) [Wang 2020]; 19.15 s-1 for NADP+ (mutant enzyme S176A, at pH 7.0 and 40°C) [Wang 2020]; 19.15 s-1 for NADP+ (pH 7.0, 40°C, recombinant mutant S176A) [Wang 2020]; 35.99 s-1 for 3,6-anhydro-alpha-L-galactopyranose (mutant enzyme S227A, at pH 7.0 and 40°C) [Wang 2020]; 35.99 s-1 for 3,6-anhydro-alpha-L-galactopyranose (pH 7.0, 40°C, recombinant mutant S227A) [Wang 2020]; 44.55 s-1 for NADP+ (mutant enzyme S227A, at pH 7.0 and 40°C) [Wang 2020]; 44.55 s-1 for NADP+ (pH 7.0, 40°C, recombinant mutant S227A) [Wang 2020]; 52.77 s-1 for 3,6-anhydro-alpha-L-galactopyranose (mutant enzyme L249A, at pH 7.0 and 40°C) [Wang 2020]; 52.77 s-1 for 3,6-anhydro-alpha-L-galactopyranose (pH 7.0, 40°C, recombinant mutant L249A) [Wang 2020]; 58.29 s-1 for 3,6-anhydro-alpha-L-galactopyranose (pH 7.0, 40°C, recombinant wild-type enzyme) [Wang 2020]; 58.29 s-1 for 3,6-anhydro-alpha-L-galactopyranose (wild type enzyme, at pH 7.0 and 40°C) [Wang 2020]; 63.18 s-1 for 3,6-anhydro-alpha-L-galactopyranose (mutant enzyme S233A, at pH 7.0 and 40°C) [Wang 2020]; 63.18 s-1 for 3,6-anhydro-alpha-L-galactopyranose (pH 7.0, 40°C, recombinant mutant S233A) [Wang 2020]; 63.34 s-1 for NADP+ (mutant enzyme L249A, at pH 7.0 and 40°C) [Wang 2020]; 63.34 s-1 for NADP+ (pH 7.0, 40°C, recombinant mutant L249A) [Wang 2020]; 69.09 s-1 for NADP+ (pH 7.0, 40°C, recombinant wild-type enzyme) [Wang 2020]; 69.09 s-1 for NADP+ (wild type enzyme, at pH 7.0 and 40°C) [Wang 2020]; 75.9 s-1 for NADP+ (mutant enzyme S233A, at pH 7.0 and 40°C) [Wang 2020]; 75.9 s-1 for NADP+ (pH 7.0, 40°C, recombinant mutant S233A) [Wang 2020]
kcat/KM in Vibrio variabilis: 7.36 mM-1 s-1 for 3,6-anhydro-alpha-L-galactopyranose (mutant enzyme S176A, at pH 7.0 and 40°C) [Wang 2020]; 7.36 mM-1 s-1 for 3,6-anhydro-alpha-L-galactopyranose (pH 7.0, 40°C, recombinant mutant S176A) [Wang 2020]; 17.25 mM-1 s-1 for NADP+ (mutant enzyme S176A, at pH 7.0 and 40°C) [Wang 2020]; 17.25 mM-1 s-1 for NADP+ (pH 7.0, 40°C, recombinant mutant S176A) [Wang 2020]; 28.56 mM-1 s-1 for 3,6-anhydro-alpha-L-galactopyranose (mutant enzyme S227A, at pH 7.0 and 40°C) [Wang 2020]; 28.56 mM-1 s-1 for 3,6-anhydro-alpha-L-galactopyranose (pH 7.0, 40°C, recombinant mutant S227A) [Wang 2020]; 46.8 mM-1 s-1 for 3,6-anhydro-alpha-L-galactopyranose (mutant enzyme S233A, at pH 7.0 and 40°C) [Wang 2020]; 46.8 mM-1 s-1 for 3,6-anhydro-alpha-L-galactopyranose (pH 7.0, 40°C, recombinant mutant S233A) [Wang 2020]; 47.54 mM-1 s-1 for 3,6-anhydro-alpha-L-galactopyranose (mutant enzyme L249A, at pH 7.0 and 40°C) [Wang 2020]; 47.54 mM-1 s-1 for 3,6-anhydro-alpha-L-galactopyranose (pH 7.0, 40°C, recombinant mutant L249A) [Wang 2020]; 48.575 mM-1 s-1 for 3,6-anhydro-alpha-L-galactopyranose (pH 7.0, 40°C, recombinant wild-type enzyme) [Wang 2020]; 48.58 mM-1 s-1 for 3,6-anhydro-alpha-L-galactopyranose (wild type enzyme, at pH 7.0 and 40°C) [Wang 2020]; 76.81 mM-1 s-1 for NADP+ (mutant enzyme S227A, at pH 7.0 and 40°C) [Wang 2020]; 76.81 mM-1 s-1 for NADP+ (pH 7.0, 40°C, recombinant mutant S227A) [Wang 2020]; 154.49 mM-1 s-1 for NADP+ (mutant enzyme L249A, at pH 7.0 and 40°C) [Wang 2020]; 154.49 mM-1 s-1 for NADP+ (pH 7.0, 40°C, recombinant mutant L249A) [Wang 2020]; 199.74 mM-1 s-1 for NADP+ (mutant enzyme S233A, at pH 7.0 and 40°C) [Wang 2020]; 199.74 mM-1 s-1 for NADP+ (pH 7.0, 40°C, recombinant mutant S233A) [Wang 2020]; 209.36 mM-1 s-1 for NADP+ (wild type enzyme, at pH 7.0 and 40°C) [Wang 2020]; 209.36 mM-1 s-1 for NADP+ (pH 7.0, 40°C, recombinant wild-type enzyme) [Wang 2020]
Specific activity in Vibrio variabilis: 57.4 µmol/min/mg (purified recombinant enzyme, substrate 3,6-anhydro-L-galactose (L-AHG), pH 7.0, 40°C) [Wang 2020]
Function in Vibrio variabilis: evolution (evolutionary relationship between VvAHGD and other ALDHs, a phylogenetic tree and analysis, including VvAHGD and its homologues, lactaldehyde dehydrogenases, succinic semialdehyde dehydrogenases from family ALDH5, betaine aldehyde dehydrogenases from family ALDH25, cytosolic aldehyde dehydrogenases from family ALDH2, and retinaldehyde dehydrogenases from family ALDH1) [Wang 2020]; the catalytic residues of VvAHGD are Cys282 and Glu248 [Wang 2020]
Localisation in Vibrio variabilis: intracellular (VvAHGD lacks an N-terminal signal peptide sequence based on SignalP 4.1 prediction, consistent with its intracellular location) [Wang 2020]
Variants in Vibrio variabilis: C282A (inactive) [Wang 2020]; E248A (inactive) [Wang 2020]; E248A (site-directed mutagenesis, inactive mutant) [Wang 2020]; E383A (the mutant shows severely reduced activity compared to the wild type enzyme) [Wang 2020]; E443A (inactive) [Wang 2020]; G206A (the mutant shows severely reduced activity compared to the wild type enzyme) [Wang 2020]; H449A (inactive) [Wang 2020]; K173A (the mutant shows severely reduced activity compared to the wild type enzyme) [Wang 2020]; L249A (site-directed mutagenesis, the mutant shows slightly reduced activity compared to wild-type enzyme) [Wang 2020]; L249A (the mutant shows slightly reduced activity (about 90%) compared to the wild type enzyme) [Wang 2020]; S176A (site-directed mutagenesis, the mutant shows reduced activity compared to wild-type enzyme) [Wang 2020]; S176A (the mutation dramatically reduces the kcat values of the enzyme against both NADP+ and 3,6-anhydro-alpha-L-galactopyranose and its affinity to NADP+, but has little impact on its affinity to 3,6-anhydro-alpha-L-galactopyranose) [Wang 2020]; S227A (site-directed mutagenesis, the mutant shows reduced activity compared to wild-type enzyme) [Wang 2020]; S227A (the mutation dramatically reduces the kcat values of the enzyme against both NADP+ and 3,6-anhydro-alpha-L-galactopyranose and its affinity to NADP+, but has little impact on its affinity to 3,6-anhydro-alpha-L-galactopyranose) [Wang 2020]; S233A (site-directed mutagenesis, the mutant shows slightly reduced activity compared to wild-type enzyme) [Wang 2020]; S233A (the mutant shows increased activity (about 110%) compared to the wild type enzyme) [Wang 2020]; T147A (inactive) [Wang 2020]; W149A (the mutant is almost inactive) [Wang 2020]
Subunits in Vibrio variabilis: x * 52600, calculated from amino acid sequence [Wang 2020]; x * 52600, about, sequence calculation [Wang 2020]; AHGD enzyme structure comparisons, overview [Wang 2020]
pH optimum in Vibrio variabilis: 7 [Wang 2020]
pH range in Vibrio variabilis: 6.5-8 (more than 60% activity at pH 6.5, more than 90% activity from pH 7.0-8.0, 30% activity at pH 9.0) [Wang 2020]
Temperature optimum in Vibrio variabilis: 40 °C [Wang 2020]
Temperature range in Vibrio variabilis: 30-45 °C (more than 60% activity between 30 and 45°C) [Wang 2020]
Crystal structure in Vibrio variabilis: apo form and in complex with NADP+, hanging drop vapor diffusion method, using 0.2 M NaAC, 0.1 M sodium cacodylate trihydrate (pH 6.5), and 30% (w/v) PEG 8000 [Wang 2020]; purified enzyme in apoform and in complex with NADP+, X-ray diffraction structure determination and analysis at 2.70 A and 2.37 A resolution, respectively, molecular replacement using the structure of Patl_2553 (PDB ID 3K2W) as the starting model [Wang 2020]
Cloning in Vibrio variabilis: expressed in Escherichia coli BL21(DE3) cells [Wang 2020]; phylogenetic analysis, wild-type and mutant VvAHGDs overexpression in Escherichia coli strain BL21(DE3) [Wang 2020]
Purification in Vibrio variabilis: Ni-NTA column chromatography and Superdex 200 gel filtration [Wang 2020]
Natural substrates and products in Streptomyces coelicolor: 3,6-anhydro-alpha-L-galactopyranose + NADP+ + H2O -> 3,6-anhydro-L-galactonate + NADPH + H+ [Tsevelkhorloo 2021]
Substrates and products in Streptomyces coelicolor: 3,6-anhydro-alpha-L-galactopyranose + NADP+ + H2O -> 3,6-anhydro-L-galactonate + NADPH + H+ (100% activity) [Tsevelkhorloo 2021]; D-fructose + NADP+ + H2O -> ? (about 55% activity compared to 3,6-anhydro-alpha-L-galactopyranose) [Tsevelkhorloo 2021]; D-galactose + NADP+ + H2O -> ? (about 50% activity compared to 3,6-anhydro-alpha-L-galactopyranose) [Tsevelkhorloo 2021]; D-glucose + NADP+ + H2O -> ? (20% activity compared to 3,6-anhydro-alpha-L-galactopyranose) [Tsevelkhorloo 2021]; D-glyceraldehyde + NADP+ + H2O -> ? (less than 20% activity compared to 3,6-anhydro-alpha-L-galactopyranose) [Tsevelkhorloo 2021]; D-lyxose + NADP+ + H2O -> ? (about 15% activity compared to 3,6-anhydro-alpha-L-galactopyranose) [Tsevelkhorloo 2021]; D-ribose + NADP+ + H2O -> ? (about 45% activity compared to 3,6-anhydro-alpha-L-galactopyranose) [Tsevelkhorloo 2021]; L-fucose + NADP+ + H2O -> ? (25% activity compared to 3,6-anhydro-alpha-L-galactopyranose) [Tsevelkhorloo 2021]; L-glyceraldehyde + NADP+ + H2O -> ? (less than 10% activity compared to 3,6-anhydro-alpha-L-galactopyranose) [Tsevelkhorloo 2021]; L-rhamnose + NADP+ + H2O -> ? (less than 1% activity compared to 3,6-anhydro-alpha-L-galactopyranose) [Tsevelkhorloo 2021]
Cofactors in Streptomyces coelicolor: NADP+ (dependent on) [Tsevelkhorloo 2021]
Metals and ions in Streptomyces coelicolor: Fe2+ (167% activity at 5 mM) [Tsevelkhorloo 2021]
Inhibitors (-) in Streptomyces coelicolor: Ca2+ (about 80% residual activity at 5 mM) [Tsevelkhorloo 2021]; Co2+ (about 20% residual activity at 5 mM) [Tsevelkhorloo 2021]; Cu2+ (about 45% residual activity at 5 mM) [Tsevelkhorloo 2021]; EDTA [Tsevelkhorloo 2021]; K+ (about 70% residual activity at 5 mM) [Tsevelkhorloo 2021]; Mg2+ (about 85% residual activity at 5 mM) [Tsevelkhorloo 2021]; Mn2+ (about 50% residual activity at 5 mM) [Tsevelkhorloo 2021]; Na+ (about 90% residual activity at 5 mM) [Tsevelkhorloo 2021]; Ni2+ (about 20% residual activity at 5 mM) [Tsevelkhorloo 2021]; Zn2+ (about 50% residual activity at 5 mM) [Tsevelkhorloo 2021]
Subunits in Streptomyces coelicolor: x * 55718, calculated from amino acid sequence [Tsevelkhorloo 2021]; x * 50000, SDS-PAGE [Tsevelkhorloo 2021]
pH optimum in Streptomyces coelicolor: 6 [Tsevelkhorloo 2021]
pH range in Streptomyces coelicolor: 5-8 (the enzyme shows 44% and 42% activity at pH 5.0 and 8.0, respectively) [Tsevelkhorloo 2021]
Temperature optimum in Streptomyces coelicolor: 50 °C [Tsevelkhorloo 2021]
Temperature range in Streptomyces coelicolor: 40-70 °C (the enzyme maintains above 50% activity between 40 and 70°C) [Tsevelkhorloo 2021]
Thermal stability in Streptomyces coelicolor: 40-50 °C (the enzyme is stable up to 40°C but gradually loses its activity at temperatures above 50°C) [Tsevelkhorloo 2021]
Cloning in Streptomyces coelicolor: expressed in Escherichia coli ER2566 cells [Tsevelkhorloo 2021]
Purification in Streptomyces coelicolor: Talon metal affinity column chromatography [Tsevelkhorloo 2021]
Natural substrates and products in Vibrio sp. EJY3: 3,6-anhydro-alpha-L-galactopyranose + NADP+ + H2O; comment, then products: the enzyme is highly specific to 3,6-anhydro-alpha-L-galactopyranose 3,6-anhydro-L-galactonate + NADPH + H+ [Pathiraja 2017]
Substrates and products in Vibrio sp. EJY3: 3,6-anhydro-alpha-L-galactopyranose + NADP+ + H2O the enzyme is highly specific to 3,6-anhydro-alpha-L-galactopyranose; products: 3,6-anhydro-L-galactonate + NADPH + H+ [Pathiraja 2017]; no activity with D-glucose, D-galactose, D-fructose, sucrose, maltose, arabinose, xylose, agarohexose, agarotetrose and neoagarobiose; products: (not stated) [Pathiraja 2017]
Cofactors in Vibrio sp. EJY3: NADP+ dependent on [Pathiraja 2017]
Metals and ions in Vibrio sp. EJY3: Mg2+, Na+ and K+ have no effect on the enzyme activity [Pathiraja 2017]
Activators (+) in Vibrio sp. EJY3: EDTA 132.2% activity at 1 mM [Pathiraja 2017]
Inhibitors (-) in Vibrio sp. EJY3: Ca2+ 80.8% residual activity at 1 mM [Pathiraja 2017]; Cd2+ complete inhibition at 1 mM [Pathiraja 2017]; Co2+ complete inhibition at 1 mM [Pathiraja 2017]; Cu2+ complete inhibition at 1 mM [Pathiraja 2017]; Mn2+ 68.2% residual activity at 1 mM [Pathiraja 2017]; not inhibited by EDTA [Pathiraja 2017]; Ni2+ complete inhibition at 1 mM [Pathiraja 2017]; Zn2+ complete inhibition at 1 mM [Pathiraja 2017]
Temperature optimum in Vibrio sp. EJY3: 20 [Pathiraja 2017]
pH stability in Vibrio sp. EJY3: 8 the enzyme shows 50% activity after 12 h at 20°C and pH 8.0 [Pathiraja 2017]
Purification in Vibrio sp. EJY3: HisTrap column chromatography [Pathiraja 2017]
KM (mM) in Vibrio sp. EJY3: 0.19 3,6-anhydro-alpha-L-galactopyranose at pH 8.0 and 20°C [Pathiraja 2017]
Temperature Stability [°C] in Vibrio sp. EJY3: 20 50 the enzyme shows 50% activity after 12 h at 20°C and pH 8.0. At 50°C, the half-life of the enzyme is less than 10 min [Pathiraja 2017]
kcat (1/s) in Vibrio sp. EJY3: 0.006 3,6-anhydro-alpha-L-galactopyranose at pH 8.0 and 20°C [Pathiraja 2017]
pH Optimum in Vibrio sp. EJY3: 8 [Pathiraja 2017]
pH Range in Vibrio sp. EJY3: 6 12 the enzyme shows over 90% of its maximum within a small pH range from 8.0 to 11.0 and more than 60% activity between pH 6.0 and 12.0. At pH values lower than 5.0, activity of the enzyme is drastically reduced [Pathiraja 2017]
kcat/KM (1/mM/s) in Vibrio sp. EJY3: 0.032 3,6-anhydro-alpha-L-galactopyranose at pH 8.0 and 20°C [Pathiraja 2017]
Natural substrates and products in Vibrio sp.: 3,6-anhydro-alpha-L-galactopyranose + NAD(P)+ + H2O -> 3,6-anhydro-alpha-L-galactonate + NAD(P)H + H+ (the enzyme is involved in a degradation pathway for 3,6-anhydro-alpha-L-galactose, a major component of the polysaccharides produced by red macroalgae, such as agarose and porphyran) [Yun 2015]
Substrates and products in Vibrio sp.: 3,6-anhydro-alpha-L-galactopyranose + NAD(P)+ + H2O -> 3,6-anhydro-alpha-L-galactonate + NAD(P)H + H+ (among the cofactors, NADP+, NAD+ and NADPH, the highest abundances of reaction products are observed when NADP+ is added to the crude enzyme reaction mixture) [Yun 2015]
Cofactors in Vibrio sp.: NAD+ (among the cofactors, NADP+, NAD+ and NADPH, the highest abundances of reaction products are observed when NADP+ is added to the crude enzyme reaction mixture) [Yun 2015]; NADP+ (among the cofactors, NADP+, NAD+ and NADPH, the highest abundances of reaction products are observed when NADP+ is added to the crude enzyme reaction mixture) [Yun 2015]
Function in Vibrio sp.: malfunction (the enzyme is involved in a degradation pathway for 3,6-anhydro-alpha-L-galactose, a major component of the polysaccharides produced by red macroalgae, such as agarose and porphyran) [Yun 2015]
pH optimum in Vibrio sp.: 7.4 (assay at) [Yun 2015]
Temperature optimum in Vibrio sp.: 30 °C (assay at) [Yun 2015]
Cloning in Vibrio sp.: expression in Escherichia coli [Yun 2015]
Natural substrates and products in Vibrio variabilis JCM 19239: 3,6-anhydro-alpha-L-galactopyranose + NAD+ + H2O -> 3,6-anhydro-L-galactonate + NADH + H+ [Wang 2020]; 3,6-anhydro-alpha-L-galactopyranose + NADP+ + H2O -> 3,6-anhydro-L-galactonate + NADPH + H+ [Wang 2020]
Substrates and products in Vibrio variabilis JCM 19239: 3,6-anhydro-alpha-L-galactopyranose + NADP+ + H2O -> 3,6-anhydro-L-galactonate + NADPH + H+ (L-AHG is the preferred substrate, and NADP+ is the preferred cofactor) [Wang 2020]; the enzyme hardly oxidizes lactaldehyde, 3,6-anhydro-alpha-D-galactopyranose, D-galactose, or D-glucose [Wang 2020]; enzyme VvAHGD shows high activity toward 3,6-anhydro-L-galactose (L-AHG). VvAHGD hardly oxidizes lactaldehyde, D-AHG, galactose, or glucose, no or poor activity. Substrate specificity and substrate binding mode in VvAHGD, overview. VvAHGD oxidizes L-AHG using both NADP+ and NAD+ as the cofactor [Wang 2020]

Enzyme: EC 1.2.1.92: 3,6-anhydro-alpha-L-galactose dehydrogenase.
Class: Oxidoreductases > Acting on the aldehyde or oxo group of donors > With NAD+ or NADP+ as acceptor
Synonyms: AHG dehydrogenase, VejAHGD
Protein in Vibrio variabilis: A0A090SK43 [Wang 2020]
Names used in Vibrio variabilis: 3,6-anhydro-L-galactose dehydrogenase [Wang 2020]; AHGD [Wang 2020]; VvAHGD [Wang 2020]
Protein in Streptomyces coelicolor: SCO3486 (Q9RKF1) [Tsevelkhorloo 2021]
Names used in Streptomyces coelicolor: AHG dehydrogenase [Tsevelkhorloo 2021]; SCO3486 [Tsevelkhorloo 2021]
Protein in Vibrio sp. EJY3: Vejahgd (H2IFE7) [Pathiraja 2017]
Names used in Vibrio sp. EJY3: AHGD [Pathiraja 2017]; anhydrogalactose dehydrogenase [Pathiraja 2017]
Protein in Vibrio sp.: Vejahgd (H2IFE7) [Yun 2015]
Names used in Vibrio sp.: AHG dehydrogenase [Yun 2015]; VejAHGD [Yun 2015]
Protein in Vibrio variabilis JCM 19239: A0A090SK43 [Wang 2020]

References:
[Yun 2015] Yun, E.; Lee, S.; Kim, H.; Pelton, J.; Kim, S.; Ko, H.; Choi, I.; Kim, K. The novel catabolic pathway of 3,6-anhydro-L-galactose, the main component of red macroalgae, in a marine bacterium (2015), Environ. Microbiol., 17, 1677-1688.
[Pathiraja 2017] Pathiraja, D.; Kim, K.H.; Choi, I.G. Rapid and robust enzymatic sensing and quantitation of 3,6-anhydro-L-galactose in a heterogeneous sugar mixture (2017), Carbohydr. Res., 446-447, 13-18 .
[Tsevelkhorloo 2021] Tsevelkhorloo, M.; Kim, S.H.; Kang, D.K.; Lee, C.R.; Hong, S.K. NADP+-dependent dehydrogenase SCO3486 and cycloisomerase SCO3480 key enzymes for 3,6-anhydro-L-galactose catabolism in Streptomyces coelicolor A3(2) (2021), J. Microbiol. Biotechnol., 31, 756-763 .
[Wang 2020] Wang, Y.; Li, P.Y.; Zhang, Y.; Cao, H.Y.; Wang, Y.J.; Li, C.Y.; Wang, P.; Su, H.N.; Chen, Y.; Chen, X.L.; Zhang, Y.Z. 3,6-Anhydro-L-galactose dehydrogenase VvAHGD is a member of a new aldehyde dehydrogenase family and catalyzes by a novel mechanism with conformational switch of two catalytic residues cysteine 282 and glutamate 248 (2020), J. Mol. Biol., 432, 2186-2203 .